MNXR165112: reaction in the MetaNetX namespace

Reaction: a reduced flavin (MNXM728238) + O2 (MNXM735438) + (Z)-4-hydroxy-3-methylbut-2-enenitrile (MNXM819520) = an oxidized flavin (MNXM729100) + 1-Cyano-2-hydroxymethylprop-1-ene-3-ol (MNXM819525) + H2O (WATER)
Not balanced or not checked.

The same reaction in each source database:
- MetaCyc RXN-20865: (Z)-4-hydroxy-3-methylbut-2-enenitrile + a reduced [NADPH-hemoprotein reductase] + dioxygen => 4-hydroxy-3-(hydroxymethyl)-2-butenenitrile + an oxidized [NADPH-hemoprotein reductase] + H2O
